Operon: ppc
Organism: Escherichia coli K-12 MG1655
Source: RegulonDB 14.5
Location: 4150447-4153098, reverse strand
Promoter sequences: the transcription start is the capital letter

Genes in order:
1. ppc (b3956): phosphoenolpyruvate carboxylase

Transcription units:
- ppc, from promoter ppcp, start -92 from ppc, sequence tcgtttgctgaagcgatttcgcagcatttgacgtcaccgcttttacgtggctttataaaaGacgacgaaaagcaaagcccg; repressed by Cra. Weak evidence, PMID 23274360.
